Causal activity model. Organism: Danio rerio.

1. activity of mycn [PMID 36318514]
   is causally upstream of or within digestive tract development [PMID 36318514]

Gene products: mycn

Model: Intestinal development enabled by mycn Drer